Damaged DNA bases
Signalling relations curated in SPIKE. Organism: Homo sapiens.

Upstream: Damage processing activates (+) Damaged DNA bases [Auclair 2009, PMID 19440044]
Upstream: ROS/RNS activates (+) Damaged DNA bases [Zhang 2009, PMID 19234540]
Upstream: MGMT inhibits (-) Damaged DNA bases by demethylation [Hegde 2010, PMID 20714778]
Upstream: ALKBH1 inhibits (-) Damaged DNA bases [Hegde 2010, PMID 20714778]
Upstream: H2O2 activates (+) Damaged DNA bases [Jornot 1998, PMID 9742216]
Upstream: DNA glycosylases activates (+) the regulation of AP by Damaged DNA bases, acting on Damaged DNA bases [Maynard 2009, PMID 18978338]
Upstream: DNA glycosylases activates (+) Damaged DNA bases [McCullough 1999, PMID 10872450]
Upstream: alkylating agents activates (+) Damaged DNA bases by mrna stability [McCullough 1999, PMID 10872450]
Downstream: Damaged DNA bases activates (+) DNA helix distortion [Auclair 2009, PMID 19440044]
Downstream: Damaged DNA bases activates (+) DNA glycosylases by physical interaction, acting on CCNO [Maynard 2009, PMID 18978338]
Downstream: Damaged DNA bases activates (+) AP by indirect [Maynard 2009, PMID 18978338]